dimethyl sulfide biosynthesis from methionine (MetaCyc pathway; reactions matched in BKMS-react)

- methionine gamma-lyase (EC 4.4.1.11) [Arabidopsis thaliana MGL]: L-methionine + H2O = methanethiol + NH3 + 2-oxobutanoate
   note: multi-step reaction (see R08635+R08637); natural substrates, multi-step reaction
   ids: KEGG R00654; MetaCyc METHIONINE-GAMMA-LYASE-RXN; SABIO-RK 1038; BRENDA BR3437
- methanethiol S-methyltransferase (EC 2.1.1.334); thiol S-methyltransferase (EC 2.1.1.9) [Homo sapiens TMT1A, TMT1B; Mus musculus Tmt1b; Arabidopsis thaliana HOL2, HOL3]: S-adenosyl-L-methionine + methanethiol = S-adenosyl-L-homocysteine + dimethyl sulfide
   note: natural substrates
   ids: MetaCyc RXN-17813; BRENDA BR51853
Gene names in square brackets are Swiss-Prot proteins with that EC number.